Organism: Homo sapiens

Receptors in cell-cell communication lists:
RORA (Nuclear receptor ROR-alpha): listed by CellChatDB v2, CellPhoneDB v5; Cholesterol signalling; non-protein signaling; Signaling by Cholesterol; ligand-receptor; PMID 12467577
RORC (Nuclear receptor ROR-gamma): listed by CellChatDB v2, CellPhoneDB v5; Cholesterol signalling; non-protein signaling; Signaling by Cholesterol; ligand-receptor

Ligand: Cholesterol (made or released through LIPA)